Tenofovir Metabolism Pathway (SMP0000630, PW000606)

Organism: Homo sapiens
Category: Drug Metabolism

Summary
Tenofovir is a nucleotide analogue used in the treatment of HIV and chronic hepatitis B. It is taken up into the cell and is subsequently phosphorylated first by adenylate kinases and then by nucleoside diphosphate kinases into tenofovir diphosphate. Tenofovir diphosphate is an analogue of deoxyadenosine triphosphate (dATP) and competes with dATP for binding to the viral DNA polymerase and subsequent incorporation into the growing DNA strand. Once incorporated into the DNA, tenofovir causes chain termination, thus preventing viral replication.

Reactions and transport
1. Tenofovir + Adenosine triphosphate => Tenofovir Monophosphate + Adenosine diphosphate; catalyst: Adenylate kinase 2, mitochondrial (AK2), Adenylate kinase isoenzyme 1 (AK1); in Cytoplasm
2. Adenosine triphosphate + Tenofovir Monophosphate => Tenofovir Diphosphate + Adenosine diphosphate; catalyst: Nucleoside diphosphate kinase B (NME2), Nucleoside diphosphate kinase A (NME1); EC 2.7.4.6; in Cytoplasm

Proteins
Nucleoside diphosphate kinase B (NME2, P22392); Nucleoside diphosphate kinase A (NME1, P15531); Adenylate kinase 2, mitochondrial (AK2, P54819); Adenylate kinase isoenzyme 1 (AK1, P00568)

Metabolites
Adenosine diphosphate; Adenosine triphosphate; Tenofovir; Tenofovir Diphosphate; Tenofovir Monophosphate

References
PMID 12462284, PMID 183954, PMID 2542324, PMID 15489334, PMID 8843353, PMID 9504408, PMID 9434148, PMID 2509941, PMID 1851158, PMID 7916650, PMID 1988104, PMID 8392752